ModelSEED biochemistry: EC 3.1.-

4 reactions.

RXN-3163.c (rxn23835): H2O + 6-O-indol-3-ylacetyl-beta-D-glucose => H+ + beta-D-Glucose + Indoleacetate. EC 3.1.-.-; dG'0 -5.7 +/- 0.6 kcal/mol (eQuilibrator); MetaCyc RXN-3163
RXN-3164.c (rxn23836): H2O + 4-O-indol-3-ylacetyl-beta-D-glucose => H+ + beta-D-Glucose + Indoleacetate. EC 3.1.-.-; dG'0 -7.2 +/- 0.6 kcal/mol (eQuilibrator); MetaCyc RXN-3164
RXN-3165.c (rxn23837): H2O + Indole-3-acetyl-beta-1-D-glucose => H+ + beta-D-Glucose + Indoleacetate. EC 3.1.-.-; dG'0 -7.2 +/- 0.6 kcal/mol (eQuilibrator); MetaCyc RXN-3165
RXN0-2622.c (rxn26023): DNA with lesion <=> DNA with lesion resolved through Rec-mediated pathway. EC 3.1.-.-; MetaCyc RXN0-2622; not balanced as written (CPDFORMERROR)